SPTLC1 (Homo sapiens): relations recorded in Comparative Toxicogenomics Database
Pathway Commons computed the links between genes from records about chemicals. Many just mean that two genes share a chemical or a treatment in the cited papers.

SPTLC1 controls expression of CYP1A1 [PMID 16968971].
SPTLC1 has its state changed by AQP7 [PMID 11972053, 32406909]; AQP9 [PMID 11972053, 19341753, 32406909]; AS3MT [PMID 28537708, 32406909]; CTSL [PMID 23968587, 32406909]; GSTO1 [PMID 16930657, 32406909]; PNP [PMID 12928150, 19248796, 32406909]; SLCO1B1 [PMID 16479312, 32406909].
SPTLC1 is affected by 3-methylcholanthrene [PMID 16968971]; 4,4'-sulfonyldiphenol [PMID 31945527, 34186270]; Arsenic Trioxide [PMID 25419056]; Delta(9)-tetrahydrocannabinol [PMID 27635674]; arsenite(3-) [PMID 32406909]; benzo[a]pyrene diol epoxide I [PMID 20018196]; bisphenol A [PMID 34186270]; bisphenol F [PMID 34186270]; cisplatin [PMID 33545341]; clozapine [PMID 34122009]; coumestrol [PMID 19167446]; crocidolite asbestos [PMID 29523930]; dicrotophos [PMID 28302478]; diethyl maleate [PMID 33545341]; hydrogen peroxide [PMID 21179406]; hydroquinone O-beta-D-glucopyranoside [PMID 17103032]; ivermectin [PMID 32959892]; kojic acid [PMID 16595896]; ozone [PMID 35430440]; perfluorooctanoic acid [PMID 26879310]; sunitinib [PMID 31533062]; tert-butyl hydroperoxide [PMID 15336504].
SPTLC1 is in a complex with G3BP1.